A lipid-related gene of Arabidopsis thaliana (LIPID MAPS Proteome Database).

EC Number: 2.3.1.225
Catalytic Activity: Palmitoyl-CoA + [protein]-L-cysteine = [protein]-S-palmitoyl-L-cysteine + CoA.
Disruption Phenotype: Pleiotropic growth defects, including smaller leaves, dwarfism, and sterility. Hypersensitivity to salt stress and compromised pollen tube growth. {ECO:0000269 PubMed:23482856}.
Function: S-acyltransferase involved in protein lipid modification. Catalyzes the palmitoylation of proteins peripheral or integral to the tonoplast. Required for the tonoplast localization of CBL2, CBL3 and CBL6, but not for the plasma membrane localization of CBL9, for the endosome localization of RABF1 or for the endomembrane localization of RABF2B. {ECO:0000269 PubMed:22968831, ECO:0000269 PubMed:23482856, ECO:0000269 Ref.5}.
Induction: Not regulated by salt stresses. {ECO:0000269 PubMed:23482856}.
Similarity: Belongs to the DHHC palmitoyltransferase family. {ECO:0000305}.
Similarity: Contains 1 DHHC-type zinc finger. {ECO:0000255 PROSITE-ProRule:PRU00067}.
Subcellular Location: Vacuole membrane {ECO:0000305}; Multi-pass membrane protein {ECO:0000305}. Note=Transient expression results in mistargeting of PAT10 to the Golgi apparatus, while the non- functional mutant is also localized in Golgi apparatus membranes. {ECO:0000269 PubMed:22968831, ECO:0000269 PubMed:23482856}.
Tissue Specificity: Expressed in mature embryos, embryo sacs, cotyledons, whole seedlings, hydathodes, guard cells, sites of lateral root initiation, root tips and phloem, but not in xylem. {ECO:0000269 PubMed:23482856}.
GO function: protein-cysteine S-palmitoyltransferase activity (IEA); zinc ion binding (IEA)
GO component: integral component of membrane (IEA); vacuolar membrane (IDA)
Domains: Zinc finger, DHHC-type, palmitoyltransferase

Together, these records describe AT3G51390, S-acyltransferase 10 (Arabidopsis thaliana).